Drug: Washed human red blood cells
KEGG drug D08822
Also called: Washed red cells -leukocytes reduced (WRC-LR) (TN); Irradiated washed red cells -leukocytes reduced (Ir-WRC-LR) (TN)

[Efficacy]
* Replenisher (erythrocyte)

[Classification]
* Therapeutic category of drugs in Japan > 6  Agents against pathologic organisms and parasites > 63  Biological preparations > 634  Human blood preparations > 6342  Blood components preparations

[Comment]
* Therapeutic category: 6342
* Product: D08822<JP>

[Cross-references]
* PubChem: 96025505
